phenyltoloxamine
Homo sapiens, Comparative Toxicogenomics Database, MeSH C008865

Interactions in context:
- phenyltoloxamine inhibits the reaction [SLC22A2 protein results in increased uptake of 4-(4-dimethylaminostyryl)-1-methylpyridinium] (PMID 21599003)
